A compound

## Properties
- Formula: C19H16O7
- Exact mass: 356.0896
- Mol weight: 356.3261

Name of this compound: Tetracenomycin M
KEGG compound C12372

## Cross-references
- PubChem: 582762
- ChEBI: 32208
- 3DMET: B05633
- NIKKAJI: J2.781.949D
